MNXR179271: 1.14.13.8-RXN

Reaction: N,N-dimethylaniline N-oxide + NADP(+) = N,N-dimethylaniline + O2 + NADPH
Not balanced or not checked.
Compounds:
- N,N-dimethylaniline N-oxide (MNXM2260; chebi:17735), C8H11NO, charge 0, SMILES C[N+](C)([O-])C1=CC=CC=C1
- NADP(+) (MNXM5; chebi:58349), C21H25N7O17P3, charge -3, SMILES NC(=O)C1=CC=C[N+]([C@@H]2O[C@H](COP(=O)([O-])OP(=O)([O-])OC[C@H]3O[C@@H](N4C=NC5=C4N=CN=C5N)[C@H](OP(=O)([O-])[O-])[C@@H]3O)[C@@H](O)[C@H]2O)=C1
- N,N-dimethylaniline (MNXM4047; chebi:16269), C8H11N, charge 0, SMILES CN(C)C1=CC=CC=C1
- O2 (MNXM735438; chebi:15379), O2, charge 0, SMILES O=O
- NADPH (MNXM738702; chebi:57783), C21H26N7O17P3, charge -4, SMILES NC(=O)C1=CN([C@@H]2O[C@H](COP(=O)([O-])OP(=O)([O-])OC[C@H]3O[C@@H](N4C=NC5=C4N=CN=C5N)[C@H](OP(=O)([O-])[O-])[C@@H]3O)[C@@H](O)[C@H]2O)C=CC1
EC numbers: 1.14.13.8 (flavin-containing monooxygenase)

The same reaction in each source database:
- ModelSEED rxn30560 (1.14.13.8-RXN; reac_14): NADPH + O2 + N,N-Dimethylaniline = NADP + N,N-Dimethylaniline N-oxide
